# miltiradiene synthase / copalyl diphosphate synthase
KEGG ortholog K18113
Symbol: MDS
EC: 4.2.3.131, 5.5.1.12

Reactions catalysed:
Geranylgeranyl diphosphate <=> Copalyl diphosphate (R06298)
Copalyl diphosphate <=> Miltiradiene + Diphosphate (R10585)

Pathways:
Diterpenoid biosynthesis (map00904)
Metabolic pathways (map01100)
Biosynthesis of secondary metabolites (map01110)

Functional classification:
Enzymes > 4. Lyases > 4.2  Carbon-oxygen lyases > 4.2.3  Acting on phosphates > 4.2.3.131  miltiradiene synthase
Enzymes > 5. Isomerases > 5.5  Intramolecular lyases > 5.5.1  Intramolecular lyases (only sub-subclass identified to date) > 5.5.1.12  copalyl diphosphate synthase

Cross-references:
GO: 0062205 0050559

References:
Sugai Y et al. Enzymatic (13)C labeling and multidimensional NMR analysis of miltiradiene synthesized by bifunctional diterpene cyclase in Selaginella moellendorffii. J Biol Chem 286:42840-7 (2011) doi:10.1074/jbc.M111.302703
